Ro 47-8634
Rattus norvegicus, Comparative Toxicogenomics Database, MeSH C120596

Ro 47-8634 results in decreased activity of protein:
- Abcb11 (PMID 11309550)
